A KEGG reference pathway (all organisms)

Interactions and regulation:
* Key: -> activation, -| inhibition, => induced expression, =| repressed expression, --- binding, -+- dissociation, ..> indirect effect, -/- lost interaction, ... state change.
* Prostaglandin I2 -> ADRB1 group (ADRB1, ADRB2, DRD1, DRD5, ADORA2A, HTR4, HTR6, PTGER2, ADCYAP1R1, VIPR2, CRHR1, CRHR2, LHCGR, TSHR, MC2R, GLP1R, GPR119, FSHR, GIPR, NPR1)
* ADRB1 group -> GNAS
* GNAS -> ADCY1 group (ADCY1, ADCY2, ADCY3, ADCY4, ADCY5, ADCY6, ADCY7, ADCY8, ADCY9)
* ADCY1 group -> 3',5'-Cyclic AMP
* 3',5'-Cyclic AMP -> HCN2/HCN4; CNGA1 group (CNGA1, CNGA2, CNGA3, CNGA4, CNGB1, CNGB3); RAPGEF3/RAPGEF4; PKA; BVES/POPDC2/POPDC3
* RAPGEF3/RAPGEF4 -> RRAS/RRAS2; JNK; RAP1A/RAP1B
* RRAS/RRAS2 -> PLD1_2; PLCE
* PLCE -> Diacylglycerol; D-myo-Inositol 1,4,5-trisphosphate
* PLD1_2 -> Phosphatidate
* RAP1A/RAP1B -> PLCE; TIAM1; VAV; ARAP3; AF6; PIK3CA_B_D/PIK3R1_2_3; BRAF; RAF1
* VAV -> RAC1/RAC2/RAC3
* RAC1/RAC2/RAC3 -> PAK1
* TIAM1 -> RAC1/RAC2/RAC3
* ARAP3 -| RHOA
* BRAF -> MAP2K1/MAP2K2 (phosphorylation)
* MAP2K1/MAP2K2 -> ERK (phosphorylation)
* ERK -> CREB1/CREB3/CREB5 (phosphorylation)
* CREB1/CREB3/CREB5 => BDNF; FOS; JUN
* RAF1 -> MAP2K1/MAP2K2 (phosphorylation)
* PIK3CA_B_D/PIK3R1_2_3 -> AKT (indirect effect)
* PKA -> SOX9; ORAI1
* PKA -| BAD; RHOA; NFATC1; GLI3; RAF1 (phosphorylation)
* PKA -> PPP1R1B; the complex of EP300 + CREB1/CREB3/CREB5; the complex of NFKB1/RELA + NFKBIA; NR1C1; PLN; RYR2; GRIN1 group (GRIN1, GRIN2A, GRIN2B, GRIN2C, GRIN2D, GRIN3A, GRIN3B); GRIA1 group (GRIA1, GRIA2, GRIA3, GRIA4); CFTR; FXYD1; SLC9A1; ATP2B; CACNA1C group (CACNA1C, CACNA1D, CACNA1F, CACNA1S); PDE3A group (PDE3A, PDE3B, PDE4, PDE10); LIPE; TNNI3 (phosphorylation)
* PPP1R1B -| PPP1C
* PPP1C -| CREB1/CREB3/CREB5
* GLI3 => GLI1; PTCH1; HHIP
* NFATC1 => F2R
* NR1C1 => ACOX1_3
* SOX9 => AMH
* RHOA -> ROCK1/ROCK2
* ROCK1/ROCK2 -| PPP1R12A (phosphorylation)
* PPP1R12A -| MYL9 (dephosphorylation)
* FXYD1 --- ATP1A/ATP1B/FXYD2
* BVES/POPDC2/POPDC3 --- KCNK2
* Oleoylethanolamide -> ADRB1 group
* L-Adrenaline -> ADRB1 group; ADRB2 group (ADRB2, HTR1, CHRM1, CHRM2, DRD2, GABBR, ADORA1, EDNRA, NPY1R, SSTR1, SSTR2, SSTR5, HCAR1, HCAR2_3, FFAR2, SUCNR1, PTGER3, OXTR, GHSR)
* ADRB2 group -> GNAI
* GNAI -| ADCY1 group
* VIP -> ADRB1 group
* GCG -> ADRB1 group
* GPHA2/GPHB5 -> ADRB1 group
* L-Noradrenaline -> ADRB1 group; ADRB2 group
* CGA/TSHB -> ADRB1 group
* GIP -> ADRB1 group
* NPPA -> ADRB1 group
* CRH -> ADRB1 group
* CGA/FSHB -> ADRB1 group
* ADCYAP -> ADRB1 group
* POMC -> ADRB1 group
* CGA/LHB -> ADRB1 group
* Serotonin -> ADRB1 group; ADRB2 group
* HCO3- -> ADCY10
* ADCY10 -> 3',5'-Cyclic AMP
* Calcium cation -> ADCY10
* Dopamine -> ADRB1 group; ADRB2 group
* 3-Hydroxyoctanoate -> ADRB2 group
* 4-Aminobutanoate -> ADRB2 group
* EDN1/EDN2/EDN3 -> ADRB2 group
* (S)-Lactate -> ADRB2 group
* SST -> ADRB2 group
* Adenosine -> ADRB1 group; ADRB2 group
* Acetylcholine -> ADRB2 group
* (R)-3-Hydroxybutanoate -> ADRB2 group
* Succinate -> ADRB2 group
* Prostaglandin E2 -> ADRB1 group; ADRB2 group
* NPY -> ADRB2 group
* GHRL -> ADRB2 group
* OXT -> ADRB2 group
* Calcium cation -> CALM
* CALM -> ADCY1 group
* CAMK2/CAMK4 -| ADCY1 group
* CAMK2/CAMK4 -| PDE3A group (phosphorylation)
* NFKB1/RELA => AMH

Orthologs on the map:
* acyl-CoA oxidase (ACOX1_3, POX1, K00232) [EC 1.3.3.6]: human ACOX1, ACOX3; budding yeast POX1
* phosphatidylinositol-4,5-bisphosphate 3-kinase catalytic subunit alpha/beta/delta (PIK3CA_B_D, K00922) [EC 2.7.1.153]: human PIK3CA, PIK3CB, PIK3CD, PIK3CG
* phospholipase D1/2 (PLD1_2, K01115) [EC 3.1.4.4]: human PLD1, PLD2; budding yeast SPO14
* sodium/potassium-transporting ATPase subunit gamma (FXYD domain-containing ion transport regulator 2) (FXYD2, ATP1G1, K01538): human FXYD2
* sodium/potassium-transporting ATPase subunit alpha (ATP1A, K01539) [EC 7.2.2.13]: human ATP1A1, ATP1A2, ATP1A3, ATP1A4
* sodium/potassium-transporting ATPase subunit beta (ATP1B, CD298, K01540): human ATP1B4, ATP1B1, ATP1B2, ATP1B3
* Bcl-2-antagonist of cell death (BAD, K02158): human BAD
* calmodulin (CALM, K02183): human CALML6, CALML5, CALM1, CALM2, CALM3, CALML3, CALML4; budding yeast CMD1
* nuclear factor NF-kappa-B p105 subunit (NFKB1, K02580): human NFKB1
* phosphoinositide-3-kinase regulatory subunit alpha/beta/delta (PIK3R1_2_3, K02649): human P3R3URF-PIK3R3, PIK3R5, PIK3R1, PIK3R2, PIK3R3
* coagulation factor II (thrombin) receptor (F2R, PAR1, K03914): human F2R
* muscarinic acetylcholine receptor M1 (CHRM1, K04129): human CHRM1
* muscarinic acetylcholine receptor M2 (CHRM2, K04130): human CHRM2
* adrenergic receptor beta-1 (ADRB1, K04141): human ADRB1
* adrenergic receptor beta-2 (ADRB2, K04142): human ADRB2
* dopamine receptor D1 (DRD1, K04144): human DRD1
* dopamine receptor D2 (DRD2, K04145): human DRD2
* 5-hydroxytryptamine receptor 1 (HTR1, K04153): human HTR1A, HTR1B, HTR1D, HTR1E, HTR1F
* 5-hydroxytryptamine receptor 4 (HTR4, K04160): human HTR4
* 5-hydroxytryptamine receptor 6 (HTR6, K04162): human HTR6
* endothelin receptor type A (EDNRA, K04197): human EDNRA
* melanocortin 2 receptor (MC2R, K04200): human MC2R
* neuropeptide Y receptor type 1 (NPY1R, K04204): human NPY4R2, NPY1R, NPY4R
* somatostatin receptor 1 (SSTR1, K04217): human SSTR1
* somatostatin receptor 2 (SSTR2, K04218): human SSTR2
* somatostatin receptor 5 (SSTR5, K04221): human SSTR5
* oxytocin receptor (OXTR, K04229): human OXTR
* follicle stimulating hormone receptor (FSHR, K04247): human FSHR
* lutropin-choriogonadotropic hormone receptor (LHCGR, K04248): human LHCGR
* thyrotropin receptor (TSHR, K04249): human TSHR
* prostaglandin E receptor 2 (PTGER2, K04259): human PTGER2
* prostaglandin E receptor 3 (PTGER3, K04260): human PTGER3
* adenosine receptor A1 (ADORA1, K04265): human ADORA1
* adenosine receptor A2a (ADORA2A, ADOR, K04266): human ADORA2A
* growth hormone secretagogue receptor (GHSR, K04284): human GHSR
* free fatty acid receptor 2 (FFAR2, GPR43, K04328): human FFAR2
* protein kinase A (PKA, K04345) [EC 2.7.11.11]: human PRKACA, PRKACB, PRKACG, PRKX; budding yeast TPK1, TPK3, TPK2
* Rap guanine nucleotide exchange factor 4 (RAPGEF4, EPAC2, K04351): human RAPGEF4
* Ras-related protein Rap-1A (RAP1A, K04353): human RAP1A
* brain-derived neurotrophic factor (BDNF, K04355): human BDNF
* B-Raf proto-oncogene serine/threonine-protein kinase (BRAF, K04365) [EC 2.7.11.1]: human BRAF
* RAF proto-oncogene serine/threonine-protein kinase (RAF1, K04366) [EC 2.7.11.1]: human RAF1
* mitogen-activated protein kinase kinase 1 (MAP2K1, MEK1, K04368) [EC 2.7.12.2]: human MAP2K1
* mitogen-activated protein kinase kinase 2 (MAP2K2, MEK2, K04369) [EC 2.7.12.2]: human MAP2K2
* mitogen-activated protein kinase 1/3 (ERK, MAPK1_3, K04371) [EC 2.7.11.24]: human MAPK1, MAPK3; budding yeast FUS3, KSS1
* proto-oncogene protein c-fos (FOS, K04379): human FOS
* Ras-related C3 botulinum toxin substrate 1 (RAC1, K04392): human RAC1
* p21-activated kinase 1 (PAK1, K04409) [EC 2.7.11.1]: human PAK1; budding yeast STE20
* mitogen-activated protein kinase 8/9/10 (c-Jun N-terminal kinase) (JNK, K04440) [EC 2.7.11.24]: human MAPK8, MAPK9, MAPK10
* nuclear factor of activated T-cells, cytoplasmic 1 (NFATC1, NFAT2, K04446): human NFAT5, NFATC1, NFATC2, NFATC3, NFATC4
* transcription factor AP-1 (JUN, K04448): human JUN
* RAC serine/threonine-protein kinase (AKT, K04456) [EC 2.7.11.1]: human AKT3, AKT1, AKT2
* E1A/CREB-binding protein (EP300, CREBBP, K04498) [EC 2.3.1.48]: human CREBBP, EP300
* Ras homolog gene family, member A (RHOA, K04513): human RHOA; budding yeast RHO1
* Rho-associated protein kinase 1 (ROCK1, K04514) [EC 2.7.11.39]: human ROCK1, ROCK2
* calcium/calmodulin-dependent protein kinase (CaM kinase) II (CAMK2, K04515) [EC 2.7.11.17]: human CAMK2A, CAMK2B, CAMK2D, CAMK2G
* corticotropin releasing hormone receptor 1 (CRHR1, K04578): human CRHR1
* corticotropin releasing hormone receptor 2 (CRHR2, K04579): human CRHR2
* gastric inhibitory polypeptide receptor (GIPR, K04580): human GIPR
* glucagon-like peptide 1 receptor (GLP1R, K04581): human GLP1R
* pituitary adenylate cyclase-activating polypeptide type I receptor (ADCYAP1R1, PACAPRI, K04587): human ADCYAP1R1
* vasoactive intestinal peptide receptor 2 (VIPR2, K04590): human VIPR2
* gamma-aminobutyric acid type B receptor (GABBR, K04615): human GABBR1, GABBR2
* guanine nucleotide-binding protein G(i) subunit alpha (GNAI, K04630): human GNAI1, GNAI2, GNAI3; budding yeast GPA2
* guanine nucleotide-binding protein G(s) subunit alpha (GNAS, K04632): human GNAS
* anti-mullerian hormone (AMH, K04665): human AMH
* NF-kappa-B inhibitor alpha (NFKBIA, K04734): human NFKBIA
* transcription factor p65 (RELA, K04735): human RELA
* voltage-dependent calcium channel L type alpha-1C (CACNA1C, CAV1.2, K04850): human CACNA1C
* voltage-dependent calcium channel L type alpha-1D (CACNA1D, CAV1.3, K04851): human CACNA1D
* voltage-dependent calcium channel L type alpha-1F (CACNA1F, CAV1.4, K04853): human CACNA1F
* voltage-dependent calcium channel L type alpha-1S (CACNA1S, CAV1.1, K04857): human CACNA1S
* potassium channel subfamily K member 2 (KCNK2, K2P2.1, K04913): human KCNK2
* cyclic nucleotide gated channel alpha 1 (CNGA1, K04948): human CNGA1
* cyclic nucleotide gated channel alpha 2 (CNGA2, K04949): human CNGA2
* cyclic nucleotide gated channel alpha 3 (CNGA3, K04950): human CNGA3
* cyclic nucleotide gated channel alpha 4 (CNGA4, K04951): human CNGA4
* cyclic nucleotide gated channel beta 1 (CNGB1, K04952): human CNGB1
* cyclic nucleotide gated channel beta 3 (CNGB3, K04953): human CNGB3
* hyperpolarization activated cyclic nucleotide-gated potassium channel 2 (HCN2, K04955): human HCN2
* hyperpolarization activated cyclic nucleotide-gated potassium channel 4 (HCN4, K04957): human HCN4
* ryanodine receptor 2 (RYR2, K04962): human RYR2
* cystic fibrosis transmembrane conductance regulator (CFTR, ABCC7, K05031) [EC 5.6.1.6]: human CFTR
* glutamate receptor 1 (GRIA1, K05197): human GRIA1
* glutamate receptor 2 (GRIA2, K05198): human GRIA2
* glutamate receptor 3 (GRIA3, K05199): human GRIA3
* glutamate receptor 4 (GRIA4, K05200): human GRIA4
* glutamate receptor ionotropic, NMDA 1 (GRIN1, K05208): human GRIN1
* glutamate receptor ionotropic, NMDA 2A (GRIN2A, K05209): human GRIN2A
* glutamate receptor ionotropic, NMDA 2B (GRIN2B, K05210): human GRIN2B
* glutamate receptor ionotropic, NMDA 2C (GRIN2C, K05211): human GRIN2C
* glutamate receptor ionotropic, NMDA 2D (GRIN2D, K05212): human GRIN2D
* glutamate receptor ionotropic, NMDA 3A (GRIN3A, K05213): human GRIN3A
* glutamate receptor ionotropic, NMDA 3B (GRIN3B, K05214): human GRIN3B
* endothelin-3 (EDN3, K05227): human EDN3
* proopiomelanocortin (POMC, K05228): human POMC
* neuropeptide Y (NPY, K05232): human NPY
* somatostatin (SST, K05237): human SST
* oxytocin-neurophysin 1 (OXT, K05243): human OXT
* follitropin subunit beta (FSHB, K05250): human FSHB
* thyrotropin subunit beta (TSHB, K05251): human TSHB
* ghrelin (GHRL, K05254): human GHRL
* corticotropin-releasing hormone (CRH, K05256): human CRH
* gastric inhibitory polypeptide (GIP, K05258): human GIP
* glucagon (GCG, K05259): human GCG
* pituitary adenylate cyclase-activating polypeptide (ADCYAP, K05262): human ADCYAP1
* vasoactive intestinal peptide (VIP, K05264): human VIP
* ATP-binding cassette, subfamily C (CFTR/MRP), member 4 (ABCC4, K05673): human ABCC4
* afadin (AF6, MLLT4, K05702): human AFDN
* guanine nucleotide exchange factor VAV (VAV, K05730): human VAV3, VAV1, VAV2
* T-lymphoma invasion and metastasis-inducing protein 1 (TIAM1, K05731): human TIAM1
* solute carrier family 9 (sodium/hydrogen exchanger), member 1 (SLC9A1, NHE1, K05742): human SLC9A1
* dopamine receptor D5 (DRD5, K05840): human DRD5
* P-type Ca2+ transporter type 2B (ATP2B, K05850) [EC 7.2.2.10]: human ATP2B1, ATP2B2, ATP2B3, ATP2B4
* phospholamban (PLN, K05852): human PLN
* P-type Ca2+ transporter type 2A (ATP2A, K05853) [EC 7.2.2.10]: human ATP2A1, ATP2A2, ATP2A3
* phosphatidylinositol phospholipase C, epsilon (PLCE, K05860) [EC 3.1.4.11]: human PLCE1
* calcium/calmodulin-dependent protein kinase IV (CAMK4, K05869) [EC 2.7.11.17]: human CAMK4
* cyclic AMP-responsive element-binding protein 1 (CREB1, K05870): human CREB1
* patched 1 (PTCH1, K06225): human PTCH1
* zinc finger protein GLI3 (GLI3, K06230): human GLI3
* hedgehog interacting protein (HHIP, K06231): human HHIP
* serine/threonine-protein phosphatase PP1 catalytic subunit (PPP1C, K06269) [EC 3.1.3.16]: human PPP1CA, PPP1CB, PPP1CC; budding yeast PPZ2, GLC7, PPZ1, PPQ1
* protein phosphatase 1 regulatory subunit 12A (PPP1R12A, MYPT1, K06270): human PPP1R12A
* hormone-sensitive lipase (LIPE, HSL, K07188) [EC 3.1.1.79]: human LIPE
* peroxisome proliferator-activated receptor alpha (NR1C1, PPARA, K07294): human PPARA
* Ras-related protein R-Ras (RRAS, K07829): human RRAS
* Ras-related protein R-Ras2 (RRAS2, TC21, K07830): human RRAS2
* Ras-related protein Rap-1B (RAP1B, K07836): human RAP1B; budding yeast RSR1
* Ras-related C3 botulinum toxin substrate 2 (RAC2, K07860): human RAC2
* Ras-related C3 botulinum toxin substrate 3 (RAC3, K07861): human RAC3
* Rap guanine nucleotide exchange factor 3 (RAPGEF3, EPAC1, K08014): human RAPGEF3
* adenylate cyclase 1 (ADCY1, K08041) [EC 4.6.1.1]: human ADCY1
* adenylate cyclase 2 (ADCY2, K08042) [EC 4.6.1.1]: human ADCY2
* adenylate cyclase 3 (ADCY3, K08043) [EC 4.6.1.1]: human ADCY3
* adenylate cyclase 4 (ADCY4, K08044) [EC 4.6.1.1]: human ADCY4
* adenylate cyclase 5 (ADCY5, K08045) [EC 4.6.1.1]: human ADCY5
* adenylate cyclase 6 (ADCY6, K08046) [EC 4.6.1.1]: human ADCY6
* adenylate cyclase 7 (ADCY7, K08047) [EC 4.6.1.1]: human ADCY7
* adenylate cyclase 8 (ADCY8, K08048) [EC 4.6.1.1]: human ADCY8
* adenylate cyclase 9 (ADCY9, K08049) [EC 4.6.1.1]: human ADCY9
* hydroxycarboxylic acid receptor 1 (HCAR1, GPR81, K08401): human HCAR1
* hydroxycarboxylic acid receptor 2/3 (HCAR2_3, GPR109, K08402): human HCAR2, HCAR3
* glucose-dependent insulinotropic receptor (GPR119, K08424): human GPR119
* lutropin subunit beta (LHB, K08521): human LHB
* glycoprotein hormones alpha chain (CGA, K08522): human CGA
* cyclic AMP-responsive element-binding protein 5 (CREB5, CREBPA, K09047): human CREB5
* cyclic AMP-responsive element-binding protein 3 (CREB3, K09048): human CREB3, CREB3L4, CREB3L2, CREB3L3, CREB3L1
* succinate receptor 1 (SUCNR1, GPR91, K10042): human SUCNR1
* adenylate cyclase 10 (ADCY10, K11265) [EC 4.6.1.1]: human ADCY10
* troponin I, cardiac muscle (TNNI3, K12044): human TNNI3
* atrial natriuretic peptide receptor 1 (NPR1, ANPRA, K12323) [EC 4.6.1.2]: human NPR1
* natriuretic peptide A (NPPA, K12334): human NPPA
* Arf-GAP with Rho-GAP domain, ANK repeat and PH domain-containing protein 3 (ARAP3, K12490): human ARAP2, ARAP1, ARAP3
* myosin regulatory light chain 9 (MYL9, K12755): human MYL9
* cAMP-specific phosphodiesterase 4 (PDE4, K13293) [EC 3.1.4.53]: human PDE4A, PDE4B, PDE4C, PDE4D
* cGMP-inhibited 3',5'-cyclic phosphodiesterase B (PDE3B, K13296) [EC 3.1.4.17]: human PDE3A, PDE3B
* FXYD domain-containing ion transport regulator 1 (FXYD1, PLM, K13360): human FXYD1
* protein phosphatase 1 regulatory subunit 1B (PPP1R1B, DARPP32, K15494): human PPP1R1B
* calcium release-activated calcium channel protein 1 (ORAI1, K16056): human ORAI1
* endothelin-1 (EDN1, K16366): human EDN1
* endothelin-2 (EDN2, K16367): human EDN2
* zinc finger protein GLI1 (GLI1, K16797): human GLI1
* Rho-associated protein kinase 2 (ROCK2, K17388) [EC 2.7.11.39]: human ROCK2
* transcription factor SOX9 (SOX group E) (SOX9, K18435): human SOX9
* cAMP and cAMP-inhibited cGMP 3',5'-cyclic phosphodiesterase 10 (PDE10, K18438) [EC 3.1.4.17, 3.1.4.35]: human PDE10A
* cGMP-inhibited 3',5'-cyclic phosphodiesterase A (PDE3A, K19021) [EC 3.1.4.17]: human PDE3A
* blood vessel epicardial substance (BVES, POPDC1, K21108): human POPDC1
* glycoprotein hormone alpha-2 (GPHA2, K25483): human GPHA2
* glycoprotein hormone beta-5 (GPHB5, K25484): human GPHB5
* popeye domain-containing protein 2 (POPDC2, K26206): human POPDC2
* popeye domain-containing protein 3 (POPDC3, K26207): human POPDC3

Compounds:
* AMP (C00020)
* Succinate (C00042)
* Calcium cation (C00076)
* H+ (C00080)
* Diacylglycerol (C00165)
* (S)-Lactate (C00186)
* Adenosine (C00212)
* Potassium cation (C00238)
* HCO3- (C00288)
* 4-Aminobutanoate (C00334)
* Phosphatidate (C00416)
* L-Noradrenaline (C00547)
* 3',5'-Cyclic AMP (C00575)
* Prostaglandin E2 (C00584)
* Cl- (C00698)
* Serotonin (C00780)
* L-Adrenaline (C00788)
* (R)-3-Hydroxybutanoate (C01089)
* D-myo-Inositol 1,4,5-trisphosphate (C01245)
* Prostaglandin I2 (C01312)
* Sodium cation (C01330)
* Acetylcholine (C01996)
* Dopamine (C03758)
* Oleoylethanolamide (C20792)
* 3-Hydroxyoctanoate (C20793)

Name of this pathway: cAMP signaling pathway
KEGG reference pathway map04024
Class: Environmental Information Processing > Signal transduction

cAMP is one of the most common and universal second messengers, and its formation is promoted by adenylyl cyclase (AC) activation after ligation of G protein-coupled receptors (GPCRs) by ligands including hormones, neurotransmitters, and other signaling molecules. cAMP regulates pivotal physiologic processes including metabolism, secretion, calcium homeostasis, muscle contraction, cell fate, and gene transcription. cAMP acts directly on three main targets: protein kinase A (PKA), the exchange protein activated by cAMP (Epac), and cyclic nucleotide-gated ion channels (CNGCs). PKA modulates, via phosphorylation, a number of cellular substrates, including transcription factors, ion channels, transporters, exchangers, intracellular Ca2+ -handling proteins, and the contractile machinery. Epac proteins function as guanine nucleotide exchange factors (GEFs) for both Rap1 and Rap2. Various effector proteins, including adaptor proteins implicated in modulation of the actin cytoskeleton, regulators of G proteins of the Rho family, and phospholipases, relay signaling downstream from Rap.

Network elements (human):
* CRHR-PKA-ACTH signaling pathway (N00324)
* LHCGR-GNAS-PKA signaling pathway (N00885)
* FSHR-GNAS-PKA signaling pathway (N00922)

Related pathways:
* Fatty acid degradation (map00071)
* Rap1 signaling pathway (map04015)
* Calcium signaling pathway (map04020)
* PI3K-Akt signaling pathway (map04151)
* Apoptosis (map04210)
* Cardiac muscle contraction (map04260)
* Hedgehog signaling pathway (map04340)
* Long-term potentiation (map04720)
* Olfactory transduction (map04740)
* Pancreatic secretion (map04972)
* Bile secretion (map04976)

Cross-references:
* GO: 0019933

References:
* Fimia GM and Sassone-Corsi P. Cyclic AMP signalling. J Cell Sci 114:1971-2 (2001)
* Serezani CH et al. Cyclic AMP: master regulator of innate immune cell function. Am J Respir Cell Mol Biol 39:127-32 (2008) doi:10.1165/rcmb.2008-0091TR
* Oldenburger A et al. Multiple facets of cAMP signalling and physiological impact: cAMP compartmentalization in the lung. Pharmaceuticals (Basel) 5:1291-331 (2012) doi:10.3390/ph5121291
* Ahuja M et al. cAMP and Ca signaling in secretory epithelia: Crosstalk and synergism. Cell Calcium 55:385-393 (2014) doi:10.1016/j.ceca.2014.01.006
* Shirshev SV. Role of Epac proteins in mechanisms of cAMP-dependent immunoregulation. Biochemistry (Mosc) 76:981-98 (2011) doi:10.1134/S000629791109001X
* Roscioni SS et al. Epac: effectors and biological functions. Naunyn Schmiedebergs Arch Pharmacol 377:345-57 (2008) doi:10.1007/s00210-007-0246-7
* Roberts OL and Dart C. cAMP signalling in the vasculature: the role of Epac (exchange protein directly activated by cAMP). Biochem Soc Trans 42:89-97 (2014) doi:10.1042/BST20130253
* Schaub MC et al. Integration of calcium with the signaling network in cardiac myocytes. J Mol Cell Cardiol 41:183-214 (2006) doi:10.1016/j.yjmcc.2006.04.005
* Triposkiadis F et al. The sympathetic nervous system in heart failure physiology, pathophysiology, and clinical implications. J Am Coll Cardiol 54:1747-62 (2009) doi:10.1016/j.jacc.2009.05.015
* Saucerman JJ and McCulloch AD. Mechanistic systems models of cell signaling networks: a case study of myocyte adrenergic regulation. Prog Biophys Mol Biol 85:261-78 (2004) doi:10.1016/j.pbiomolbio.2004.01.005
* Yang JH and Saucerman JJ. Computational models reduce complexity and accelerate insight into cardiac signaling networks. Circ Res 108:85-97 (2011) doi:10.1161/CIRCRESAHA.110.223602
* Taggart P et al. Anger, emotion, and arrhythmias: from brain to heart. Front Physiol 2:67 (2011) doi:10.3389/fphys.2011.00067
* Bozzi Y et al. Cell signaling underlying epileptic behavior. Front Behav Neurosci 5:45 (2011) doi:10.3389/fnbeh.2011.00045
* Lizcano JM et al. Regulation of BAD by cAMP-dependent protein kinase is mediated via phosphorylation of a novel site, Ser155. Biochem J 349:547-57 (2000) doi:10.1042/bj3490547
* Gerlo S et al. Cyclic AMP: a selective modulator of NF-kappaB action. Cell Mol Life Sci 68:3823-41 (2011) doi:10.1007/s00018-011-0757-8
* Lauder JM. Neurotransmitters as growth regulatory signals: role of receptors and second messengers. Trends Neurosci 16:233-40 (1993) PMID:7688165
* Voglis G and Tavernarakis N. The role of synaptic ion channels in synaptic plasticity. EMBO Rep 7:1104-10 (2006) doi:10.1038/sj.embor.7400830
* Altarejos JY and Montminy M. CREB and the CRTC co-activators: sensors for hormonal and metabolic signals. Nat Rev Mol Cell Biol 12:141-51 (2011) doi:10.1038/nrm3072
* Bozzi Y and Borrelli E. The role of dopamine signaling in epileptogenesis. Front Cell Neurosci 7:157 (2013) doi:10.3389/fncel.2013.00157
* Ceulemans H and Bollen M. Functional diversity of protein phosphatase-1, a cellular economizer and reset button. Physiol Rev 84:1-39 (2004) doi:10.1152/physrev.00013.2003
* Lipinski RJ et al. Unique and complimentary activities of the Gli transcription factors in Hedgehog signaling. Exp Cell Res 312:1925-38 (2006) doi:10.1016/j.yexcr.2006.02.019
* Lasala C et al. SOX9 and SF1 are involved in cyclic AMP-mediated upregulation of anti-Mullerian gene expression in the testicular prepubertal Sertoli cell line SMAT1. Am J Physiol Endocrinol Metab 301:E539-47 (2011) doi:10.1152/ajpendo.00187.2011
* Rosenkranz AC et al. Regulation of protease-activated receptor-1 by vasodilatory prostaglandins via NFAT. Cardiovasc Res 83:778-84 (2009) doi:10.1093/cvr/cvp163
* Lazennec G et al. Activation of peroxisome proliferator-activated receptors (PPARs) by their ligands and protein kinase A activators. Mol Endocrinol 14:1962-75 (2000) doi:10.1210/mend.14.12.0575
* Murthy KS. Signaling for contraction and relaxation in smooth muscle of the gut. Annu Rev Physiol 68:345-74 (2006) doi:10.1146/annurev.physiol.68.040504.094707
* Birukova AA et al. Epac/Rap and PKA are novel mechanisms of ANP-induced Rac-mediated pulmonary endothelial barrier protection. J Cell Physiol 215:715-24 (2008) doi:10.1002/jcp.21354
* Houslay MD and Milligan G. Tailoring cAMP-signalling responses through isoform multiplicity. Trends Biochem Sci 22:217-24 (1997) PMID:9204709
* PubMed ids linked to this entry: 10880354, 11117527, 11493633, 14715909, 15142747, 16460276, 16571352, 16765984, 17077866, 18064650, 18176800, 18323530, 19460777, 19874988, 21212391, 21346730, 21693691, 21744067, 21852968, 22022314, 22082266, 24062645, 24281338, 24450633, 24613710, 7688165, 9204709
